AurH, Cytochrome P450 (MITE MITE0000190; uniprot Q70KH6, genpept CAE02604.1)

Organism: Streptomyces thioluteus
Cluster: aureothin (MIBiG BGC0000024)
Cofactors: Heme, Fe

Reaction 1: oxidation. Oxidation leads to furan-formation
  CC(=C\c1ccc([N+](=O)[O-])cc1)/C=C(\C)CCc1oc(O)c(C)c(=O)c1C => CC(=Cc1ccc([N+](=O)[O-])cc1)C=C1COC(c2oc(O)c(C)c(=O)c2C)C1 [intermediate]
  reaction SMARTS: [#6:1]-[#6:2](-[#6:13]=[#6:14](-[#6:16]-[#6:17]-[#6:18]1:[#6:26](-[#6:27]):[#6:24](=[#8:25]):[#6:22](-[#6:23]):[#6:20](-[#8:21]):[#8:19]:1)-[#6:15])=[#6:3]-[#6:4]1:[#6:12]:[#6:11]:[#6:7](-[#7;+:8](-[#8;-:10])=[#8:9]):[#6:6]:[#6:5]:1>>[#6:1]-[#6:2](=[#6:3]-[#6:4]1:[#6:12]:[#6:11]:[#6:7](-[#7;+:8](-[#8;-:10])=[#8:9]):[#6:6]:[#6:5]:1)-[#6:13]=[#6:14]1-[#6:16]-[#6:17](-[#6:18]2:[#6:26](-[#6:27]):[#6:24](=[#8:25]):[#6:22](-[#6:23]):[#6:20](-[#8:21]):[#8:19]:2)-[#8]-[#6:15]-1
  evidence: Inference from genomic data and chemical structure; doi:10.1016/j.chembiol.2003.11.009

References: doi:10.1016/j.chembiol.2003.11.009